Target family: Type I PIP kinases (1-phosphatidylinositol-4-phosphate 5-kinase family)
Class: enzyme

Members:
phosphatidylinositol-4-phosphate 5-kinase type 1 alpha: PIP5K1A (phosphatidylinositol-4-phosphate 5-kinase type 1 alpha)
phosphatidylinositol-4-phosphate 5-kinase type 1 gamma: PIP5K1C (phosphatidylinositol-4-phosphate 5-kinase type 1 gamma)